D-arabinose degradation I

Source: MetaCyc pathway diagram

Processes:
1. D-arabinopyranose <=> D-ribulose
   catalysed by: FucI (needs or is activated by Mn2+) (inhibited by Cd2+, galactitol, D-ribitol, L-arabinitol); FucI (needs or is activated by Co2+, Mn2+) (inhibited by D-ribitol, Cd2+, L-arabinitol, galactitol)
2. D-ribulose + ATP <=> H+ + ADP + D-ribulose 5-phosphate
   catalysed by: RbtK; DarK; RtlB; YDR109C; FGGY carbohydrate kinase domain-containing protein [cell]

Identifier: DARABCAT-PWY
